GABRA4+GABRB3+GABRD
Organism: Homo sapiens
Identifier: complex of O14764_P28472_P48169

Regulation collected from pathway and interaction resources:
1. GAD1+SLC32A1 complex acts on GABRA4+GABRB3+GABRD [CellChatDB, CellPhoneDB; PMID 23038269, 34417930]
2. GAD1+SLC6A1 complex acts on GABRA4+GABRB3+GABRD [CellChatDB, CellPhoneDB; PMID 23038269, 34417930]
3. GAD1+SLC6A11 complex acts on GABRA4+GABRB3+GABRD [CellChatDB, CellPhoneDB; PMID 23038269, 34417930]
4. GAD1+SLC6A12 complex acts on GABRA4+GABRB3+GABRD [CellChatDB, CellPhoneDB; PMID 23038269, 34417930]
5. GAD1+SLC6A13 complex acts on GABRA4+GABRB3+GABRD [CellChatDB, CellPhoneDB; PMID 23038269, 34417930]
6. GAD1+SLC6A6 complex acts on GABRA4+GABRB3+GABRD [CellChatDB, CellPhoneDB; PMID 23038269, 34417930]
7. GAD1+SLC6A8 complex acts on GABRA4+GABRB3+GABRD [CellChatDB, CellPhoneDB; PMID 23038269, 34417930]
8. GAD2+SLC32A1 complex acts on GABRA4+GABRB3+GABRD [CellChatDB, CellPhoneDB; PMID 23038269, 34417930]
9. GAD2+SLC6A1 complex acts on GABRA4+GABRB3+GABRD [CellChatDB, CellPhoneDB; PMID 23038269, 34417930]
10. GAD2+SLC6A11 complex acts on GABRA4+GABRB3+GABRD [CellChatDB, CellPhoneDB; PMID 23038269, 34417930]
11. GAD2+SLC6A12 complex acts on GABRA4+GABRB3+GABRD [CellChatDB, CellPhoneDB; PMID 23038269, 34417930]
12. GAD2+SLC6A13 complex acts on GABRA4+GABRB3+GABRD [CellChatDB, CellPhoneDB; PMID 23038269, 34417930]
13. GAD2+SLC6A6 complex acts on GABRA4+GABRB3+GABRD [CellChatDB, CellPhoneDB; PMID 23038269, 34417930]
14. GAD2+SLC6A8 complex acts on GABRA4+GABRB3+GABRD [CellChatDB, CellPhoneDB; PMID 23038269, 34417930]
15. CAV3+DAG1+DMD+DTNA+DTNB+LAMA2+NOS1+SGCA+SGCB+SGCD+SGCG+SNTA1+SNTB1+SNTB2+SNTG1+SNTG2 complex activates GABRA4+GABRB3+GABRD [SIGNOR; PMID 22626542]

Intercellular roles and location: cell surface, ion channel, plasma membrane, receptor, transmembrane, transporter